Ortholog: hemin transport system ATP-binding protein
KEGG ortholog K09814
Symbol: hrtA
EC: 7.6.2.-

Pathways:
ABC transporters (map02010)
Two-component system (map02020)

Functional classification:
KEGG Orthology (KO) > Brite Hierarchies > Protein families: signaling and cellular processes > Transporters
Transporters > ABC transporters, prokaryotic type > ABC-2 type and other transporters > Hemin transporter

Cross-references:
COG: COG1136
TC: 3.A.1.122

References:
Stauff DL and Skaar EP. The heme sensor system of Staphylococcus aureus. Contrib Microbiol 16:120-35 (2009) doi:10.1159/000219376
Friedman DB et al. Staphylococcus aureus redirects central metabolism to increase iron availability. PLoS Pathog 2:e87 (2006) doi:10.1371/journal.ppat.0020087
Bibb LA and Schmitt MP. The ABC transporter HrtAB confers resistance to hemin toxicity and is regulated in a hemin-dependent manner by the ChrAS two-component system in Corynebacterium  diphtheriae. J Bacteriol 192:4606-17 (2010) doi:10.1128/JB.00525-10
